PTPRO
Organism: Homo sapiens
Protein name: Receptor-type tyrosine-protein phosphatase O

Ligands in cell-cell communication lists:
CEACAM8 (Cell adhesion molecule CEACAM8): listed by Cellinker (via LIANA), NicheNet v2
CD300C (CMRF35-like molecule 6): listed by NicheNet v2
CDH2 (Cadherin-2): listed by NicheNet v1; predicted
Chloride ion: listed by MetaLinksDB; metabolite binding; score 800
Glycine: listed by MetaLinksDB; metabolite binding; score 445
MUSK (Muscle, skeletal receptor tyrosine-protein kinase): listed by Cellinker (via LIANA)
SIGLEC7 (Sialic acid-binding Ig-like lectin 7): listed by NicheNet v2
SIGLEC8 (Sialic acid-binding Ig-like lectin 8): listed by NicheNet v2
WNT3 (Proto-oncogene Wnt-3): listed by NicheNet v1; predicted
WNT3A (Protein Wnt-3a): listed by NicheNet v1; predicted